Relations of Homo sapiens ROBO3 in PhosphoSitePlus, through Pathway Commons

ROBO3 has its phosphorylation controlled by PRKCA [PMID 25882844].
ROBO3 has its state changed by PRKCA [PMID 25882844].